MNXR205233: reaction in the MetaNetX namespace

Reaction: (5Z,8Z,11Z,14Z)-eicosatetraenoate (MNXM1107770) + H(+) (MNXM1) + O2 (MNXM735438) + NADPH (MNXM738702) = NADP(+) (MNXM5) + 15(R)-Hydroxy-(5Z,8Z,11Z,13E)-eicosatetraenoate (MNXM734294) + H2O (WATER)
Mass and charge balanced.

The same reaction in each source database:
- VMH HMR_0995: O2 + h + Nicotinamide adenine dinucleotide phosphate - reduced + arachidonate => Water + Nicotinamide adenine dinucleotide phosphate + 15(R)-Hydroxy-(5Z,8Z,11Z,13E)-eicosatetraenoate
- VMH HMR_0996: h + O2 + Nicotinamide adenine dinucleotide phosphate - reduced + arachidonate => Water + Nicotinamide adenine dinucleotide phosphate + 15(R)-Hydroxy-(5Z,8Z,11Z,13E)-eicosatetraenoate
- VMH HMR_0997: O2 + arachidonate + h + Nicotinamide adenine dinucleotide phosphate - reduced => Water + Nicotinamide adenine dinucleotide phosphate + 15(R)-Hydroxy-(5Z,8Z,11Z,13E)-eicosatetraenoate
